Published model iPP668: Biomass and maintenance functions
Organism: an organism that the file does not name
1 reaction.
The model file names no subsystems; reactions are grouped by the subsystem or pathway that their identifiers have in BiGG, VMH, KEGG or MetaCyc, so a group may be only a fragment of its pathway.

reaction | equation | compartment | EC | gene rule | PMID
ATP maintenance requirement | atp + h2o -> adp + h + pi | cytoplasm | 3.6.1.15, 3.6.1.3, 3.6.1.5 | - | -